# Synthesis-dependent strand annealing
KEGG network element N01449, Homo sapiens
Type: Reference

Definition
BLM,RECQL5,RTEL1 -> RAD52

Steps
(1) BLM,RECQL5,RTEL1 activates RAD52.

Genes
BLM; BLM RecQ like helicase (GeneID 641)
RECQL5; RecQ like helicase 5 (GeneID 9400)
RTEL1; regulator of telomere elongation helicase 1 (GeneID 51750)
RAD52; RAD52 homolog, DNA repair protein (GeneID 5893)

Network maps
Double-strand break repair (nt06506)

Pathways
Homologous recombination (hsa03440)

References
Mota MBS et al. DNA damage response and repair in perspective: Aedes aegypti, Drosophila melanogaster and Homo sapiens. Parasit Vectors 12:533 (2019) doi:10.1186/s13071-019-3792-1
Scully R et al. DNA double-strand break repair-pathway choice in somatic mammalian cells. Nat Rev Mol Cell Biol 20:698-714 (2019) doi:10.1038/s41580-019-0152-0
Uringa EJ et al. RTEL1: an essential helicase for telomere maintenance and the regulation of homologous recombination. Nucleic Acids Res 39:1647-55 (2011) doi:10.1093/nar/gkq1045
Andrs M et al. RECQ5: A Mysterious Helicase at the Interface of DNA Replication and Transcription. Genes (Basel) 11:232 (2020) doi:10.3390/genes11020232
